Propagermanium
KEGG compound C13086
Also called: Proxigermanium

[Properties]
  Formula: C6H10Ge2O7
  Exact mass: 341.885
  Mol weight: 339.4194

[Cross-references]
  CAS: 12758-40-6
  PubChem: 585150
  ChEBI: 32060
  NIKKAJI: J92.671J
